Kinetic measurements of one enzymatic reaction
Homo sapiens: aryl sulfotransferase (EC 2.8.2.1).
  - forward direction; recombinant; pH 7, 37 °C; Km(Dopamine) 8.75e-05 ± 3.9e-06 M, Vmax/Km(Dopamine) 0.0008333 l g^-1 s^-1, Vmax 6.733e-08 ± 2.333e-09 mol s^-1 g^-1
  - forward direction; recombinant; pH 7, 37 °C; Vmax 2.883e-07 ± 1.333e-08 mol s^-1 g^-1, Vmax/Km(Dopamine) 0.2117 l g^-1 s^-1, Km(Dopamine) 1.36e-06 ± 5e-08 M
Homo sapiens: aryl sulfotransferase (EC 2.8.2.1). Source: Localization and functional analysis of the substrate specificity/catalytic domains of human M-form and P-form phenol sulfotransferases (PMID 9497349).
  - forward direction; tissue liver
  values for wildtype P-PST, pH 7.0, 37.0 °C: Km(Dopamine) 8.75e-05 M
  values for wildtype M-PST, pH 7.0, 37.0 °C: Km(Dopamine) 1.36e-06 M
  values for mutant chimeric PST MPPM, pH 7.0, 37.0 °C: Km(Dopamine) 9.14e-05 M
  values for mutant chimeric PST MPMM, pH 7.0, 37.0 °C: Km(Dopamine) 0.0006113 M
  values for mutant chimeric PST PMMP, pH 7.0, 37.0 °C: Km(Dopamine) 1.48e-06 M
  values for mutant chimeric PST MMPM, pH 7.0, 37.0 °C: Km(Dopamine) 3.48e-05 M
  values for mutant chimeric PST PMPP, pH 7.0, 37.0 °C: Km(Dopamine) 9.84e-05 M
  values for mutant chimeric PST PPMP, pH 7.0, 37.0 °C: Km(Dopamine) 5.9e-05 M
Homo sapiens: aryl sulfotransferase (EC 2.8.2.1), SULT1A3 (P0DMM9). Source: Mutational Analysis of the Substrate Binding/Catalytic Domains of Human M Form and P Form Phenol Sulfotransferases (PMID 10788459).
  - forward direction; recombinant; pH 7, 37 °C; Vmax 2.017e-07 mol s^-1 g^-1, Km(Dopamine) 0.00044 M, concentration(3'-Phosphoadenylyl sulfate) 1.4e-05 M, Vmax/Km(Dopamine) 0.0004567 l g^-1 s^-1
  - forward direction
Homo sapiens: aryl sulfotransferase (EC 2.8.2.1), SULT1A3 (P0DMM9). Source: Human catecholamine sulfotransferase (SULT1A3) pharmacogenetics: functional genetic polymorphism (PMID 14622112).
  - forward direction; recombinant; concentration(Dopamine) 2.5e-06 to 8e-05 M, Km(3'-Phosphoadenylyl sulfate) 1.14e-07 ± 3e-09 M, Km(Dopamine) 1.05e-05 ± 1.3e-06 M, concentration(3'-Phosphoadenylyl sulfate) 3.5e-08 to 5.5e-07 M
  - forward direction; recombinant; concentration(3'-Phosphoadenylyl sulfate) 3.5e-08 to 5.5e-07 M, Km(3'-Phosphoadenylyl sulfate) 1.12e-07 ± 1e-08 M, Km(Dopamine) 1.02e-05 ± 6e-07 M, concentration(Dopamine) 2.5e-06 to 8e-05 M
Homo sapiens: aryl sulfotransferase (EC 2.8.2.1), SULT1A3 (P0DMM9). Source: Human SULT1A3 pharmacogenetics: gene duplication and functional genomic studies (PMID 15358107).
  - forward direction; recombinant; concentration(3'-Phosphoadenylyl sulfate) 3.5e-08 to 5.5e-07 M, Km(Dopamine) 8.3e-06 ± 6e-07 M, concentration(Dopamine) 2.5e-06 to 8e-05 M, Km(3'-Phosphoadenylyl sulfate) 1.9e-07 ± 3e-09 M
  - forward direction; recombinant; Km(Dopamine) 7.2e-06 ± 2e-07 M, Km(3'-Phosphoadenylyl sulfate) 1.4e-07 ± 3e-08 M, concentration(Dopamine) 2.5e-06 to 8e-05 M, concentration(3'-Phosphoadenylyl sulfate) 3.5e-08 to 5.5e-07 M
  - forward direction; recombinant; concentration(Dopamine) 2.5e-06 to 8e-05 M, Km(3'-Phosphoadenylyl sulfate) 1.1e-07 ± 1e-08 M, Km(Dopamine) 9.7e-06 ± 1.4e-06 M, concentration(3'-Phosphoadenylyl sulfate) 3.5e-08 to 5.5e-07 M
  - forward direction; recombinant; concentration(3'-Phosphoadenylyl sulfate) 3.5e-08 to 5.5e-07 M, Km(3'-Phosphoadenylyl sulfate) 1.5e-07 ± 4e-09 M, concentration(Dopamine) 2.5e-06 to 8e-05 M, Km(Dopamine) 8.8e-06 ± 5e-07 M
Homo sapiens: aryl sulfotransferase (EC 2.8.2.1), SULT1A3 (P0DMM9). Source: Functional characterization of two human sulphotransferase cDNAs that encode monoamine- and phenol-sulphating forms of phenol sulphotransferase: substrate kinetics, thermal-stability and inhibitor-sensitivity studies (PMID 8093002).
  - forward direction; tissue brain; rate law Michaelis-Menten; recombinant; pH 7, 37 °C; Km(Dopamine) 9.7e-06 M, concentration(Dopamine) 5e-06 to 8e-05 M, concentration(3'-Phosphoadenylyl sulfate) 8e-06 M, concentration(unknown compound) 0.01 to 0.2 mg/ml, Vmax 4.667e-08 mol s^-1 g^-1
  - forward direction; tissue brain; rate law Michaelis-Menten; recombinant; pH 7, 37 °C; Km(3'-Phosphoadenylyl sulfate) 1.1e-06 M, concentration(3'-Phosphoadenylyl sulfate) 5e-08 to 1e-06 M, concentration(Dopamine) 6e-05 M, concentration(unknown compound) 0.01 to 0.2 mg/ml
Homo sapiens: aryl sulfotransferase (EC 2.8.2.1), SULT1A1 (P50225). Source: Analysis of the substrate specificity of human Sulfotransferases SULT1A1 and SULT1A3: Site-directed mutagenesis and kinetic studies (PMID 10441143).
  - forward direction; rate law Michaelis-Menten; recombinant; pH 7, 37 °C; Vmax 3.667e-07 ± 6.667e-08 mol s^-1 g^-1, Vmax/Km(Dopamine) 0.03833 l g^-1 s^-1, concentration(Dopamine) 8e-07 to 0.0064 M, concentration(3'-Phosphoadenylyl sulfate) 5e-08 to 8e-06 M, Km(Dopamine) 9.7e-06 ± 1.4e-06 M
  - forward direction
Homo sapiens: aryl sulfotransferase (EC 2.8.2.1), SULT1A1 (P50225). Source: Functional characterization of two human sulphotransferase cDNAs that encode monoamine- and phenol-sulphating forms of phenol sulphotransferase: substrate kinetics, thermal-stability and inhibitor-sensitivity studies (PMID 8093002).
  - forward direction; tissue liver; rate law Michaelis-Menten; recombinant; pH 7, 37 °C; concentration(unknown compound) 0.01 to 0.2 mg/ml, concentration(3'-Phosphoadenylyl sulfate) 8e-06 M, Km(Dopamine) 0.000345 M, Vmax 2.667e-09 mol s^-1 g^-1, concentration(Dopamine) 4e-05 to 0.0008 M
Homo sapiens: aryl sulfotransferase (EC 2.8.2.1), SULT1A1 (P50225), SULT1A2 (P50226). Source: Mutational Analysis of the Substrate Binding/Catalytic Domains of Human M Form and P Form Phenol Sulfotransferases (PMID 10788459).
  - forward direction; recombinant; pH 7, 37 °C; Vmax 4.817e-08 mol s^-1 g^-1, concentration(3'-Phosphoadenylyl sulfate) 1.4e-05 M, Km(Dopamine) 0.0476 M, Vmax/Km(Dopamine) 1e-06 l g^-1 s^-1
  - forward direction
Homo sapiens: aryl sulfotransferase (EC 2.8.2.1), SULT1A2 (P50226), SULT1A1 (P50225). Source: Mutational Analysis of the Substrate Binding/Catalytic Domains of Human M Form and P Form Phenol Sulfotransferases (PMID 10788459).
  - forward direction
  values for wildtype M-PST, pH 7.0, 37.0 °C: Km(Dopamine) 0.00044 M
  values for mutant N85K M-PST, pH 7.0, 37.0 °C: Km(Dopamine) 0.00072 M
  values for mutant D86A M-PST, pH 7.0, 37.0 °C: Km(Dopamine) 0.00133 M
  values for mutant E89I M-PST, pH 7.0, 37.0 °C: Km(Dopamine) 0.00111 M
  values for mutant N85K/D86A M-PST, pH 7.0, 37.0 °C: Km(Dopamine) 0.00364 M
  values for mutant D86A/E89I M-PST, pH 7.0, 37.0 °C: Km(Dopamine) 0.0143 M
  values for mutant N85K/E89I M-PST, pH 7.0, 37.0 °C: Km(Dopamine) 0.00054 M
  values for mutant E146A M-PST, pH 7.0, 37.0 °C: Km(Dopamine) 0.0238 M
  values for mutant D86A/E89I/E146A M-PST, pH 7.0, 37.0 °C: Km(Dopamine) 0.0449 M
  values for mutant H143Y M-PST, pH 7.0, 37.0 °C: Km(Dopamine) 0.00118 M
  values for mutant H108A M-PST, pH 7.0, 37.0 °C: Km(Dopamine) 0.00055 M
  values for wildtype P-PST, pH 7.0, 37.0 °C: Km(Dopamine) 0.0476 M
  values for mutant I89E P-PST, pH 7.0, 37.0 °C: Km(Dopamine) 0.0455 M
  values for mutant A146E P-PST, pH 7.0, 37.0 °C: Km(Dopamine) 0.0909 M
  values for mutant A86D/I89E P-PST, pH 7.0, 37.0 °C: Km(Dopamine) 0.0599 M
  values for mutant I89E/A146E P-PST, pH 7.0, 37.0 °C: Km(Dopamine) 0.0617 M
Homo sapiens: amine sulfotransferase (EC 2.8.2.3), SULT1A3 (P0DMM9). Source: Analysis of the substrate specificity of human Sulfotransferases SULT1A1 and SULT1A3: Site-directed mutagenesis and kinetic studies (PMID 10441143).
  - forward direction; rate law Michaelis-Menten; recombinant; pH 7, 37 °C; concentration(3'-Phosphoadenylyl sulfate) 5e-08 to 8e-06 M, concentration(Dopamine) 8e-07 to 0.0064 M, Km(Dopamine) 3.7e-06 ± 3e-07 M, Vmax/Km(Dopamine) 3.6 l g^-1 s^-1, Vmax 1.332e-05 ± 5e-07 mol s^-1 g^-1
  - forward direction
Homo sapiens: estrone sulfotransferase (EC 2.8.2.4), SULT1E1 (P49888). Source: Site-directed mutagenesis of the substrate-binding cleft of human estrogen sulfotransferase (PMID 11006110).
  - forward direction; tissue liver; rate law Michaelis-Menten; recombinant; pH 7, 37 °C; Km(Dopamine) 0.03222 ± 0.00502 M, concentration(Dopamine) 5e-05 to 0.09 M, Vmax 2.167e-07 ± 1.333e-08 mol s^-1 g^-1, Vmax/Km(Dopamine) 6.667e-06 l g^-1 s^-1, concentration(unknown compound) 0.0006 to 0.004 mg/ml, concentration(3'-Phosphoadenylyl sulfate) 2e-05 M
  - forward direction; tissue liver

Reaction: 3'-Phosphoadenylyl sulfate + Dopamine <-> Adenosine 3',5'-bisphosphate + Dopamine sulfate (SABIO-RK)
MetaNetX Reaction: MNXR133175